isopentane
Homo sapiens, Comparative Toxicogenomics Database, MeSH C067038

Isopentane results in decreased expression of mRNA:
- FN1 (PMID 33064461)
